Nitric oxide synthase, endothelial (gene NOS3, UniProt P29473, BMDBP00022)

Organism: Bos taurus
Type: enzyme
EC: 1.14.13.39
General function: Inorganic ion transport and metabolism
Specific function: Produces nitric oxide (NO) which is implicated in vascular smooth muscle relaxation through a cGMP-mediated signal transduction pathway. NO mediates vascular endothelial growth factor (VEGF)-induced angiogenesis in coronary vessels and promotes blood clotting through the activation of platelets.

Reactions
2 L-Arginine + 3 NADPH + 4 Oxygen => 2 N-(o)-Hydroxyarginine + 2 Nitric oxide + 3 NADP + 4 Water

Pathways
Arginine and Proline Metabolism (SMP0087178); Ion Channels and Their Functional Role in Vascular Endothelium (SMP0108207); Nitric Oxide Signaling Pathway (SMP0108206); Succinate Signalling During Inflammation (SMP0120886)

Associated metabolites
Tetrahydrobiopterin; NADP; NADPH; L-Arginine; Iron; NAD; Citrulline; FAD; Heme; Nitric oxide